SynGO synapse annotation of Rpl7
GO-CAM causal activity model. Organism: Mus musculus.
Rationale: 14/5/2018 Pim rule: NAS_CPLX_2 rationale: Polyribosomes are present in dendritic spines (PMID:12165474, electron microscopy). The ribosome is the central holoenzyme in the process of "translation (GO:0006412)". RL7 is a generally accepted constituent of the ribosome that together with other ribosomal subunits contributes to the intrinsic activity of the ribosomal complex.. No functions of RL7 are known independent from the ribosomal complex. Inference to term "translation (GO:0006412)" occurs_in "postsynapse (GO:0098794:)" is trivial. C_ref CC: PMID:12165474 (dendritic spine head) P_inf CC: SynGO ID #628 P_inf CC additional: - Bayes et al.(2012), PMID:23071613, TableS1, prep:psd - Takamori et al.(2006), PMID:17110340, TableS1, prep:sv - Collins et al.(2006), PMID:16635246, consensus, prep:psd - Distler et al.(2014), PMID:25211037, Table S1, prep:synapse - Pocklington et al.(2006), PMID:16738568, Table S1, prep:masc-complex Complex membership: RL7 protein is a fixed member of the 60S ribosomal subunit complex. - Shown in crystal structure (PMID:28138070, see Fig.1, name: ul30) - GO annotations to "structural constituent of ribosome (GO:0003735)" (ISO and IEA). Experimental description: Briefly adult mouse brains (2-16 months, 20 animals, 10 g wet weight) were homogenized ... p. 915
Gene products: Rpl7

Annotated activities:
1. activity of Rpl7 [PMID 16452087]
   part of: translation at postsynapse [PMID 16452087]